Pathway: S-adenosyl-L-methionine biosynthesis
Organism: Cupriavidus necator (strain ATCC 17699 / DSM 428 / KCTC 22496 / NCIMB 10442 / H16 / Stanier 337) (Ralstonia eutropha)

Class: Amino-acid biosynthesis

Sub-pathway: S-adenosyl-L-methionine from L-methionine
Step 1 of 1: S-adenosylmethionine synthase, gene metK (H16_A0230), UniProt Q0KF39, EC 2.5.1.6
  L-methionine + ATP + H2O = S-adenosyl-L-methionine + phosphate + diphosphate [RHEA:21080]
  Cofactors: Mg(2+), K(+)
  Location: Cytoplasm
  Evidence for the pathway: by sequence model
